EC 2.6.1.13: ornithine aminotransferase (BRENDA) (part 2 of 5)
Reaction: L-ornithine + a 2-oxo carboxylate = L-glutamate 5-semialdehyde + an L-amino acid

Cofactors:
- pyridoxal 5'-phosphate; Rattus norvegicus, Mus musculus, Homo sapiens, Xenopus sp., Cucurbita pepo, Oryza sativa, Nicotiana plumbaginifolia, Pisum sativum, Arabidopsis thaliana, Vigna aconitifolia [Ohura 1982, Levillain 2000, Seiler 2000, Levillain 2007, Wang 2007, Ravikumar 2008, Ravi Kumar 2009, Stranska 2008, Stranska 2010]
- pyridoxal 5'-phosphate (0.02 mM, required for activity); Homo sapiens [Markova 2005]
- pyridoxal 5'-phosphate (1 mol per mol of enzyme); Bos taurus, Lysinibacillus sphaericus, Bacillus sp. (in: Bacteria) [Park 1985, Yasuda 1981, Jhee 1995]
- pyridoxal 5'-phosphate (4 mol of pyridoxal phosphate per mol of enzyme); Manduca sexta, Rattus norvegicus [Rosenthal 1990, Kalita 1976]
- pyridoxal 5'-phosphate (Km: 0.0018 mM); Homo sapiens [Ohura 1982]
- pyridoxal 5'-phosphate (Km: 0.01 mM); Bos taurus [Shiono 1981]
- pyridoxal 5'-phosphate (PLP); Corynebacterium glutamicum [Hao 2016]
- pyridoxal 5'-phosphate (PLP, dependent on); Toxoplasma gondii, Pisum sativum, Vigna aconitifolia, Geukensia demissa, Homo sapiens, Mus musculus, Rattus norvegicus, Plasmodium falciparum, Bos taurus, Oryctolagus cuniculus, Salmo trutta, Triticum aestivum [Astegno 2017, Ginguay 2017, Anwar 2020, Montioli 2019, Zhu 2020, Liu 2019]
- pyridoxal 5'-phosphate (PLP, dependent on, purified hOAT bind about 2 moles of PLP/mol of enzyme dimer); Homo sapiens [Montioli 2017]
- pyridoxal 5'-phosphate (a pyridoxal phosphate protein); Bos taurus, Manduca sexta, Lysinibacillus sphaericus, Erwinia aroidea, Rattus norvegicus [Park 1985, Rosenthal 1990, Yasuda 1981, Kito 1978]
- pyridoxal 5'-phosphate (activates); Lysinibacillus sphaericus [Yasuda 1981]
- pyridoxal 5'-phosphate (enzyme is dependent on pyridoxal 5'-phosphate); Aspergillus nidulans [Stevens 1973]
- pyridoxal 5'-phosphate (pyridoxal 5'-phosphate is bound through an aldimine linkage to the epsilon-amino group of a lysine residue); Lysinibacillus sphaericus [Yasuda 1981]
- pyridoxal 5'-phosphate (stimulates purified enzyme); Cucurbita pepo [Lu 1975]

Activators (+):
- OAT activity increases by salt-stress treatment in Arabidopsis thaliana; Arabidopsis thaliana [Stranska 2008]
- in rice, cycloheximide, a protein synthesis inhibitor, has no effect on OAT activity induced by water stress; Oryza sativa [Stranska 2008]
- pyridoxal 5'-phosphate (omission from the reaction mixture reduces the activity by 60%); Vigna aconitifolia [Sekhar 2007]
- retinoic acid (treatment of cells induces increase in ornithine aminotransferase expression and activity which results in decreased intracellular concentrations of ornithine and polyamines putrescine, spermidine and spermine. Changes occur concomitantly with a decrease in the total number of cells, and the increase in ornithine aminotransferase activity is due to increased mRNA expression. In cells treated with 1 microM retinoic acid, addition of 10 microM putrescine to culture medium restores both cellular levels of polyamines and cell numbers to the values for the control group); Homo sapiens [Dekaney 2008]

Inhibitors (-):
- by substrate analogs and pyridoxal phosphate inhibitors; Fasciola hepatica, Schistosoma mansoni [Goldberg 1980]
- design, synthesis, and evaluation of a series of fluorine-substituted cyclohexene analogues, as selective hOAT inhibitors, overview. Molecular dynamics simulations and electrostatic potential charge calculations are conducted to elucidated the significant influence of the one-fluorine difference on the corresponding intermediates, leading to two totally different inactivation pathways. Binding analysis of inhibitors 8 and 9 using the structure of hOAT (PDB ID 1OAT); inactivation mechanism, detailed overview. The compound shows enhanced potency, along with excellent selectivity over other aminotransferases. Enzyme binding structure analysis; Homo sapiens [Zhu 2020]
- inhibition by high substrate concentration; Gallus gallus [Kim 1985]
- no inhibition by diazonamide A and syndistatin; Homo sapiens, Xenopus sp. [Wang 2007]
- no inhibitor: cycloheximide; Oryza sativa [Yang 1999]
- not inhibitory: proline; Vigna aconitifolia [Sekhar 2007]
- overview: inhibitors; Homo sapiens [Seiler 2000]
- (1R,3S,4S)-3-amino-4-fluorocyclopentane-1-carboxylic acid (a nonselective aminotransferase inactivator); Homo sapiens [Zhu 2020]
- (1S,3S)-3-amino-4-(1,1,1,3,3,3-hexafluoropropan-2-ylidene)cyclopentane-1-carboxylic acid; Homo sapiens [Zhu 2020]
- (2S,5S)-5-fluoromethylornithine (it blocks the enzyme by a suicide reaction (mechanism-based inhibition) leading to a covalent adduct with the cofactor); Homo sapiens [Stranska 2008]
- (3S)-3-amino-4,4-difluorocyclohex-1-ene-1-carboxylic acid; Homo sapiens [Zhu 2020]
- (3S,4S)-3-amino-4-fluorocyclohex-1-ene-1-carboxylic acid; Homo sapiens [Zhu 2020]
- (4S,5S)-5-amino-4-fluorocyclohex-1-ene-1-carboxylic acid; Homo sapiens [Zhu 2020]
- (5S)-5-amino-4,4-difluorocyclohex-1-ene-1-carboxylic acid; Homo sapiens [Zhu 2020]
- (S)-vigabatrin; Homo sapiens [Zhu 2020]
- 1,3-diaminopropane; Pisum sativum [Stranska 2010]
- 2-aminooxyacetic acid; Homo sapiens [Seiler 2000]
- 2-aminooxyacetic acid (almost complete inhibition at 0.2 mM); Rattus norvegicus [Seiler 2000]
- 2-oxobutanoate; Rattus norvegicus [Strecker 1965]
- 2-oxoglutarate (alpha-keto acid acceptor, inhibitor at high concentrations); Rattus norvegicus, Schistosoma mansoni [Strecker 1965, Goldberg 1979]
- 2-oxoglutarate (substrate inhibition); Toxoplasma gondii [Astegno 2017]
- 2-Oxohexanoate; Rattus norvegicus [Strecker 1965]
- 2-oxoisopentanoate; Rattus norvegicus [Strecker 1965]
- 3-Methyl-2-benzothiazolone hydrazone hydrochloride (fully reversed by addition of pyridoxal phosphate); Lysinibacillus sphaericus [Yasuda 1981]
- 4-Amino-5-hexynoic acid (synonym: AHA, irreversible, pretreatment with ornithine protects); Raphanus sativus [Hervieu 1993]
- 4-aminobutanoate; Rattus norvegicus [Strecker 1965, Kalita 1976]
- 4-Aminohex-5-ynoic acid (dose-dependent inhibitor); Homo sapiens, Xenopus sp. [Wang 2007]
- 5,5'-dithiobis(2-nitrobenzoic acid); Rattus norvegicus [Kalita 1976]
- 5-amino-1,3-cyclohexadienyl carboxylic acid (gabaculine); Arabidopsis thaliana, Cucurbita pepo, Homo sapiens, Nicotiana plumbaginifolia, Oryza sativa, Pisum sativum, Vigna aconitifolia [Stranska 2008]
- 5-Aminopentanoate; Rattus norvegicus [Strecker 1965, Kalita 1976]
- 5-Aminopentanoate (5-aminovaleric acid); Rattus norvegicus [Kito 1978]
- 5-Fluoromethylornithine; Rattus norvegicus, Homo sapiens [Seiler 2000, Montioli 2019]
- 5-Fluoromethylornithine (competitive); Homo sapiens [Seiler 2000]
- 5-Fluoromethylornithine (specific irreversible inhibitor in vivo and in vitro); Mus musculus, Rattus norvegicus [Daune 1988]
- beta-Lysine (80% inhibition at 10 mM after 20 min); Lysinibacillus sphaericus [Yasuda 1981]
- Butanoate; Rattus norvegicus [Kalita 1976]
- Butyrate (27% inhibition at 25 mM); Rattus norvegicus [Kalita 1976]
- cadaverine; Rattus norvegicus [Strecker 1965]
- cadaverine (fully reversed by addition of pyridoxal phosphate, 57% inhibition at 10 mM after 20 min); Lysinibacillus sphaericus [Yasuda 1981]
- caproate (34% inhibition at 25 mM); Rattus norvegicus [Kalita 1976]
- carboxylmethoxyamine (fully reversed by addition of pyridoxal phosphate); Lysinibacillus sphaericus [Yasuda 1981]
- diethylenetriamine; Pisum sativum [Stranska 2010]
- DL-norvaline; Rattus norvegicus [Strecker 1965]
- DL-norvaline (44% inhibition at 100 mM); Rattus norvegicus [Kalita 1976]
- gabaculine; Mus musculus, Homo sapiens [Levillain 2000, Shah 1997]
- gabaculine (75% inhibition at 0.05 mM); Oryza sativa [Yang 1999]
- gabaculine (almost complete irreversible inhibition at 0.001 mM within a few hours, pretreatment with ornithine protects); Raphanus sativus [Hervieu 1993]
- gabaculine (synonym: 5-amino-1,3-cyclohexadienyl carboxylate, irreversible inactivation of the holo form, but not the apo form); Lysinibacillus sphaericus [Yasuda 1980b]
- glyoxylate (alpha-keto acid acceptor, inhibitor at high concentrations); Rattus norvegicus, Schistosoma mansoni [Strecker 1965, Goldberg 1979]
- hexanoate; Rattus norvegicus [Kalita 1976]
- hydroxylamine; Lysinibacillus sphaericus [Yasuda 1981]
- hydroxylamine (reversible, noncompetitive); Rattus norvegicus [Kito 1978]
- iodoacetamide; Rattus norvegicus [Kalita 1976]
- Isocaproate (41% inhibition at 25 mM); Rattus norvegicus [Kalita 1976]
- Isohexanoate; Rattus norvegicus [Kalita 1976]
- isoleucine; Schistosoma mansoni [Goldberg 1979]
- Isonicotinylhydrazide; Cucurbita pepo [Lu 1975]
- Isopentanoate; Rattus norvegicus [Kalita 1976]
- Isovalerate (41% inhibition at 25 mM); Rattus norvegicus [Kalita 1976]
- L-arginine (fully reversed by addition of pyridoxal phosphate, 28% inhibition at 10 mM after 20 min); Lysinibacillus sphaericus [Yasuda 1981]
- L-canaline; Bos taurus, Rattus norvegicus, Homo sapiens [Shiono 1981, Seiler 2000, Shah 1997]
- L-canaline (aminooxy analogue of ornithine); Plasmodium falciparum [Gafan 2001]
- L-canaline (binds covalently to enzyme forming a canaline-pyridoxal phosphate oxime, dialysis against free pyridoxal phosphate slowly reactivates the enzyme as the oxime is replaced by pyridoxal phosphate); Manduca sexta [Rosenthal 1990]
- L-canaline (i.e. 2-amino-4-(aminooxy)-n-butanoic acid, irreversible, forms oxime-type compound with pyridoxal 5'-phosphate); Rattus norvegicus [Kito 1978]
- L-canaline (irreversible); Homo sapiens [Seiler 2000]
- L-canavanine (23% inhibition at 20 mM); Rattus norvegicus [Kalita 1976]
- L-canavanine (complete inhibition at 0.025 M); Rattus norvegicus [Strecker 1965]
- L-Cycloserine (fully reversed by addition of pyridoxal phosphate); Lysinibacillus sphaericus [Yasuda 1981]
- L-isoleucine; Vigna aconitifolia [Sekhar 2007]
- L-isoleucine (19% inhibition at 50 mM); Rattus norvegicus [Kalita 1976]
- L-isoleucine (inhibitory action largely depends on the branched structure of the hydrophobic residue); Rattus norvegicus [Matsuzawa 1974]
- L-leucine; Rattus norvegicus [Strecker 1965]
- L-leucine (17% inhibition at 50 mM); Rattus norvegicus [Kalita 1976]
- L-leucine (fully reversed by addition of pyridoxal phosphate); Lysinibacillus sphaericus [Yasuda 1981]
- L-leucine (inhibitory action largely depends on the branched structure of the hydrophobic residue); Rattus norvegicus [Matsuzawa 1974]
- L-lysine (35% inhibition at 10 mM after 20 min); Lysinibacillus sphaericus [Yasuda 1981]
- L-norvaline; Pisum sativum [Stranska 2010]
- L-ornithine (slight inhibition above 40 mM); Aspergillus nidulans [Stevens 1973]
- L-ornithine (substrate inhibition); Corynebacterium glutamicum [Hao 2016]
- L-serine; Vigna aconitifolia [Sekhar 2007]
- L-valine; Rattus norvegicus, Vigna aconitifolia [Strecker 1965, Sekhar 2007]
- L-valine (33% inhibition at 50 mM); Rattus norvegicus [Kalita 1976]
- L-valine (competitive with L-ornithine); Bos taurus [Park 1985]
- L-valine (competitive with L-ornithine; inhibitory action largely depends on the branched structure of the hydrophobic residue); Rattus norvegicus [Matsuzawa 1974]
- L-valine (fully reversed by addition of pyridoxal phosphate, 35% inhibition at 10 mM after 20 min); Lysinibacillus sphaericus [Yasuda 1981]
- N-ethylmaleimide (complete inactivation at 0.1 and 1 mM after 20 min); Manduca sexta [Rosenthal 1990]
- N2-Acetyl-L-ornithine (competitive with L-ornithine); Rattus norvegicus [Kito 1978]
- NaCN; Cucurbita pepo [Lu 1975]
- NH2OH; Cucurbita pepo [Lu 1975]
- norspermidine; Pisum sativum [Stranska 2010]
- norvaline (inhibitory action largely depends on the branched structure of the hydrophobic residue); Rattus norvegicus [Matsuzawa 1974]
- ornithine (at high concentrations); Rattus norvegicus, Schistosoma mansoni [Strecker 1965, Goldberg 1979]
- ornithine (concentration above 40 mM, slight inhibition); Aspergillus nidulans [Stevens 1973]
- oxaloacetate; Schistosoma mansoni [Goldberg 1979]
- p-chloromercuribenzoate; Rattus norvegicus [Kalita 1976]
- p-chloromercuriphenylsulfonic acid; Gallus gallus [Kim 1985]
- phenylhydrazine (fully reversed by addition of pyridoxal phosphate); Lysinibacillus sphaericus [Yasuda 1981]
- putrescine; Rattus norvegicus, Pisum sativum [Strecker 1965, Stranska 2010]
- putrescine (a non-competitive inhibitor); Toxoplasma gondii [Astegno 2017]
- putrescine (fully reversed by addition of pyridoxal phosphate, 63% inhibition at 10 mM after 20 min); Lysinibacillus sphaericus [Yasuda 1981]
- pyridoxal 5'-phosphate (in excess: partial inactivation, 70% inactivation at 0.75 and 7.5 mM/g enzyme); Rattus norvegicus [Peraino 1972]
- pyruvate (alpha-keto acid acceptor, inhibitor at high concentrations); Rattus norvegicus, Schistosoma mansoni [Strecker 1965, Goldberg 1979]
- serine; Schistosoma mansoni [Goldberg 1979]
- spermidine; Pisum sativum [Stranska 2010]
- spermidine (a non-competitive inhibitor); Toxoplasma gondii [Astegno 2017]
- spermine; Pisum sativum [Stranska 2010]
- testosterone (ornithine aminotransferase is naturally downregulated in the presence of testosterone); Mus musculus [Levillain 2007]
- triethylenetetramine; Pisum sativum [Stranska 2010]
- valerate (38% inhibition at 25 mM); Rattus norvegicus [Kalita 1976]

Ki:
- inhibition kinetics; Homo sapiens [Zhu 2020]
- 0.00043 mM for hydroxylamine (pH 8, 37°C); Rattus norvegicus [Kito 1978]
- 0.000492 mM for L-canaline (pH 7.4, 37°C); Plasmodium falciparum [Gafan 2001]
- 0.0017 mM for 5-Aminopentanoate (pH 8, 37°C); Rattus norvegicus [Kito 1978]
- 0.0088 mM for N2-L-acetyl ornithine (pH 8, 37°C); Rattus norvegicus [Kito 1978]
- 0.07 mM for 5-Fluoromethylornithine (37°C, pH 8); Rattus norvegicus [Daune 1988]
- 0.8 mM for triethylenetetramine (pH 8.0, 37°C); Pisum sativum [Stranska 2010]
- 13 mM for norspermidine (pH 8.0, 37°C); Pisum sativum [Stranska 2010]
- 17 mM for 2-oxoglutarate (pH 8.0, 37°C, recombinant wild-type enzyme); Toxoplasma gondii [Astegno 2017]
- 17 mM for spermine (pH 8.0, 37°C); Pisum sativum [Stranska 2010]
- 2 mM for L-valine (forward reaction, 37°C, pH 8); Rattus norvegicus [Matsuzawa 1974]
- 2-5 mM for spermidine (pH 8.0, 37°C); Pisum sativum [Stranska 2010]
- 20 mM for 2-oxoglutarate (pH 8.0, 37°C, recombinant mutant V79Y); Toxoplasma gondii [Astegno 2017]
- 20 mM for L-valine (reverse reaction, 37°C, pH 8); Rattus norvegicus [Matsuzawa 1974]
- 24 mM for spermidine (pH 8.0, 37°C, recombinant wild-type enzyme); Toxoplasma gondii [Astegno 2017]
- 3 mM for diethylenetriamine (pH 8.0, 37°C); Pisum sativum [Stranska 2010]
- 35 mM for 1,3-diaminopropane (pH 8.0, 37°C); Pisum sativum [Stranska 2010]
- 7 mM for L-norvaline (pH 8.0, 37°C); Pisum sativum [Stranska 2010]
- 9.5 mM for L-valine; Bos taurus [Park 1985]
- 90 mM for putrescine (pH 8.0, 37°C); Pisum sativum [Stranska 2010]
- 93 mM for putrescine (pH 8.0, 37°C, recombinant wild-type enzyme); Toxoplasma gondii [Astegno 2017]

IC50:
- 0.0023 mM for (3S)-3-amino-4,4-difluorocyclohex-1-ene-1-carboxylic acid (pH 8.0, temperature not specified in the publication); Homo sapiens [Zhu 2020]
- 0.031 mM for (3S,4S)-3-amino-4-fluorocyclohex-1-ene-1-carboxylic acid (pH 8.0, temperature not specified in the publication); Homo sapiens [Zhu 2020]
- 0.065 mM for (1S,3S)-3-amino-4-(1,1,1,3,3,3-hexafluoropropan-2-ylidene)cyclopentane-1-carboxylic acid (pH 8.0, temperature not specified in the publication); Homo sapiens [Zhu 2020]
- 0.54 mM for (5S)-5-amino-4,4-difluorocyclohex-1-ene-1-carboxylic acid (pH 8.0, temperature not specified in the publication); Homo sapiens [Zhu 2020]
- 1.4 mM for (1R,3S,4S)-3-amino-4-fluorocyclopentane-1-carboxylic acid (pH 8.0, temperature not specified in the publication); Homo sapiens [Zhu 2020]
- 4.38 mM for (4S,5S)-5-amino-4-fluorocyclohex-1-ene-1-carboxylic acid (pH 8.0, temperature not specified in the publication); Homo sapiens [Zhu 2020]
- 5 mM for L-ornithine (pH 7.5, 22°C, recombinant wild-type enzyme); Corynebacterium glutamicum [Hao 2016]

KM:
- Km for ornithine increases below pH 7.5, Km for 2-oxoglutarate decreases below pH 7; Rattus norvegicus [Kalita 1976]
- Michaelis-Menten steady-state kinetics; Homo sapiens [Montioli 2017]
- aggregation results in increase of Km; Rattus norvegicus [Boernke 1981]
- no Michaelis-Menten kinetics are obtained, possibly a positive cooperative behavior with kinetic values S0.5 of 0.8mM for 2-oxoglutarate and S0.5 of 6.3 mM for ornithine; Pinus sylvestris [Canas 2008]
- steady-state and pre-steady state Michaelis-Menten kinetics, rapid-scanning stopped-flow kinetics, and transamination half-reaction kinetic parameters, overview; Toxoplasma gondii [Astegno 2017]
- steady-state kinetics; Homo sapiens [Montioli 2019]
- 0.056 mM for 2-oxoglutarate (pH 8.0, 37°C, recombinant mutant V79Y); Toxoplasma gondii [Astegno 2017]
- 0.15 mM for 2-oxoglutarate (pH and temperature not specified in the publication, liver isolated mitochondria); Rattus norvegicus [Ginguay 2017]
- 0.191 mM for 2-oxoglutarate (gut, pH 7.5); Rattus norvegicus [Matsuzawa 1982]
- 0.23 mM for 2-oxoglutarate (kidney, pH 7.5); Rattus norvegicus [Matsuzawa 1982]
- 0.235 mM for 2-oxoglutarate (liver, pH 7.5); Rattus norvegicus [Matsuzawa 1982]
- 0.25 mM for 2-oxoglutarate (kidney, pH 7.5); Rattus norvegicus [Matsuzawa 1982]
- 0.28 mM for 2-oxoglutarate (pH 7.1, 37°C); Rattus norvegicus [Strecker 1965]
- 0.3 mM for 2-oxoglutarate (wild-type with PfTrx, pH 7.4, 37°C); Plasmodium falciparum [Jortzik 2010]
- 0.31 mM for 2-oxoglutarate (pH 8.0, 37°C, recombinant wild-type enzyme); Toxoplasma gondii [Astegno 2017]
- 0.337 mM for 2-oxoglutarate (AH 130 cells, pH 7.5); Rattus norvegicus [Matsuzawa 1982]
- 0.5 mM for 2-oxoglutarate; Bos taurus [Park 1985]
- 0.56 mM for 2-oxoglutarate (pH 7.4, 37°C); Plasmodium falciparum [Gafan 2001]
- 0.56-2.8 mM for L-ornithine (pH and temperature not specified in the publication, liver enzyme); Rattus norvegicus [Ginguay 2017]
- 0.59 mM for L-ornithine (pH and temperature not specified in the publication, kidney enzyme); Rattus norvegicus [Ginguay 2017]
- 0.6 mM for L-ornithine (pH and temperature not specified in the publication, small intestine enzyme); Rattus norvegicus [Ginguay 2017]
- 0.65 mM for 2-oxoglutarate (pH and temperature not specified in the publication); Plasmodium falciparum [Ginguay 2017]
- 0.67 mM for 2-oxoglutarate (rhinopharyngeal tumor, pH 7.5); Rattus norvegicus [Matsuzawa 1982]
- 0.7 mM for 2-oxoglutarate (pH 7.8, 37°C); Mus musculus [Burcham 1988]
- 0.7 mM for 2-oxoglutarate (wild-type with PfGrx, pH 7.4, 37°C); Plasmodium falciparum [Jortzik 2010]
- 0.72 mM for 2-oxoglutarate (pH and temperature not specified in the publication, liver enzyme); Mus musculus [Ginguay 2017]
- 0.73 mM for 2-oxoglutarate (pH and temperature not specified in the publication, liver enzyme); Rattus norvegicus [Ginguay 2017]
- 0.75 mM for 2-oxoglutarate; Vigna aconitifolia [Stranska 2008]
- 0.75 mM for 2-oxoglutarate (25°C, pH 8.0); Vigna aconitifolia [Sekhar 2007]
- 0.75 mM for 2-oxoglutarate (pH and temperature not specified in the publication); Vigna aconitifolia [Ginguay 2017]
- 0.8 mM for L-ornithine (pH and temperature not specified in the publication, enzyme from cortical interneurons); Mus musculus [Ginguay 2017]
- 0.88 mM for 2-oxoglutarate (pH and temperature not specified in the publication, liver enzyme); Salmo trutta [Ginguay 2017]
- 0.9 mM for 2-oxoglutarate (wild-type, pH 7.4, 37°C); Plasmodium falciparum [Jortzik 2010]
- 0.9 mM for L-ornithine (wild-type with PfTrx, pH 7.4, 37°C); Plasmodium falciparum [Jortzik 2010]
- 0.91 mM for 2-oxoglutarate (pH and temperature not specified in the publication, kidney enzyme); Rattus norvegicus [Ginguay 2017]
- 0.95 mM for 2-oxoglutarate (pH and temperature not specified in the publication, small intestine enzyme); Rattus norvegicus [Ginguay 2017]
- 1.03 mM for 2-oxoglutarate; Gallus gallus [Kim 1985]
- 1.1 mM for 2-oxoglutarate (pH 8, 37°C); Rattus norvegicus [Ohura 1982]
- 1.1 mM for L-ornithine (pH 8, 37°C); Rattus norvegicus [Ohura 1982]
- 1.1 mM for L-ornithine (pH and temperature not specified in the publication, brain enzyme); Mus musculus [Ginguay 2017]
- 1.113 mM for L-ornithine (gut, pH 7.5); Rattus norvegicus [Matsuzawa 1982]
- 1.136 mM for 2-oxoglutarate (well differentiated gastroadenocarcinoma, pH 7.5); Rattus norvegicus [Matsuzawa 1982]
- 1.2 mM for 2-oxoglutarate (wild-type (OAT in parasite cell extract), pH 7.4, 37°C); Plasmodium falciparum [Jortzik 2010]
- 1.2-4.8 mM for L-ornithine (pH and temperature not specified in the publication, liver enzyme); Mus musculus [Ginguay 2017]
- 1.282 mM for L-ornithine (well differentiated gastroadenocarcinoma, pH 7.5); Rattus norvegicus [Matsuzawa 1982]
- 1.3 mM for 2-oxoglutarate (pH and temperature not specified in the publication, eye enzyme); Bos taurus [Ginguay 2017]
- 1.4 mM for DL-pyrroline-5-carboxylate; Rattus norvegicus [Matsuzawa 1974]
- 1.4 mM for L-ornithine (kidney, pH 7.5); Rattus norvegicus [Matsuzawa 1982]
- 1.4 mM for L-ornithine (liver, pH 7.5); Rattus norvegicus [Matsuzawa 1982]
- 1.5 mM for L-ornithine (wild-type with PfGrx, pH 7.4, 37°C); Plasmodium falciparum [Jortzik 2010]
- 1.53 mM for N-acetylornithine (pH 7.4, 37°C); Plasmodium falciparum [Gafan 2001]
- 1.6 mM for L-ornithine (wild-type, pH 7.4, 37°C); Plasmodium falciparum [Jortzik 2010]
- 1.7 mM for L-ornithine (rhinopharyngeal tumor, pH 7.5); Rattus norvegicus [Matsuzawa 1982]
- 1.7 mM for ornithine (with pyruvate as cosubstrate, pH 7.1, 37°C); Rattus norvegicus [Strecker 1965]
- 1.8 mM for L-ornithine (pH 8, 37°C); Homo sapiens [Ohura 1982]
- 1.8 mM for L-ornithine (pH 8.5, 37°C); Lysinibacillus sphaericus [Yasuda 1979]
- 10.5 mM for L-ornithine (assay based on reduction of DELTA1-pyrroline-5-carboxylate, pH 8.0, 37°C); Homo sapiens [Juncosa 2013]
- 11.3 mM for 2-oxoglutarate (recombinant mutant R180T enzyme, pH 8.0, 25°C); Homo sapiens [Montioli 2019]
- 13.94 mM for L-ornithine (wild-type, pH 7.5, 37°C); Mus musculus [Ventura 2009]
- 15 mM for L-ornithine (pH 8.0, 37°C); Pisum sativum [Stranska 2010]
- 15 mM for L-ornithine (pH and temperature not specified in the publication); Pisum sativum [Ginguay 2017]
- 15.32 mM for L-ornithine (transgenic mouse, pH 7.5, 37°C); Homo sapiens [Ventura 2009]
- 2 mM for 2-oxoglutarate (pH and temperature not specified in the publication); Pisum sativum [Ginguay 2017]
- 2 mM for L-ornithine; Vigna aconitifolia [Stranska 2008]
- 2 mM for L-ornithine (25°C, pH 8.0); Vigna aconitifolia [Sekhar 2007]
- 2 mM for L-ornithine (37°C); Bacillus sp. (in: Bacteria) [Jhee 1995]
- 2 mM for L-ornithine (AH 130 cells, pH 7.5); Rattus norvegicus [Matsuzawa 1982]
- 2 mM for L-ornithine (pH and temperature not specified in the publication); Vigna aconitifolia [Ginguay 2017]
- 2-37 mM for L-ornithine (recombinant mutant R180Tenzyme, pH 8.0, 25°C); Homo sapiens [Montioli 2019]
- 2.089 mM for L-ornithine (in rat brain mitochondrial fraction, in absence of pyridoxal 5'-phosphate); Rattus norvegicus [Ravi Kumar 2009]
- 2.17 mM for 2-oxoglutarate (wild-type, pH 7.5, 37°C); Mus musculus [Ventura 2009]
- 2.3 mM for L-ornithine (pH 8, 37°C); Manduca sexta [Rosenthal 1990]
- 2.3 mM for L-ornithine (wild-type (OAT in parasite cell extract), pH 7.4, 37°C); Plasmodium falciparum [Jortzik 2010]
- 2.4 mM for 2-oxoglutarate (pH 8.0, 25°C, recombinant mutant R217A, 60 nM enzyme); Homo sapiens [Montioli 2017]
- 2.4 mM for 2-oxoglutarate (poorly differentiated gastroadenocarcinoma, pH 7.5); Rattus norvegicus [Matsuzawa 1982]
- 2.6 mM for 2-oxoglutarate (pH and temperature not specified in the publication, brain enzyme); Mus musculus [Ginguay 2017]
- 2.69 mM for 2-oxoglutarate (transgenic mouse, pH 7.5, 37°C); Homo sapiens [Ventura 2009]
- 2.7 mM for 2-oxoglutarate (pH 8, 37°C); Homo sapiens [Ohura 1982]
- 2.7 mM for L-ornithine (pH 7.8, 37°C); Rattus norvegicus [Burcham 1988]
- 2.75 mM for 2-oxoglutarate (pH and temperature not specified in the publication, eye iris enzyme); Homo sapiens [Ginguay 2017]
- 2.8 mM for ornithine (with 2-oxoglutarate as cosubstrate, pH 7.1, 37°C); Rattus norvegicus [Strecker 1965]
- 2.9 mM for L-ornithine (pH 8, 37°C); Mus musculus [Lim 1998]
- 2.9 mM for ornithine (with glyoxylate as cosubstrate, pH 7.1, 37°C); Rattus norvegicus [Strecker 1965]
- 22 mM for pyruvate (pH 7.1, 37°C); Rattus norvegicus [Strecker 1965]
- 25 mM for L-glutamate; Rattus norvegicus [Matsuzawa 1974]
- 3 mM for 2-oxoglutarate (pH 7.8, 37°C); Rattus norvegicus [Burcham 1988]
- 3.2 mM for 2-oxoglutarate (pH 8, 37°C); Manduca sexta [Rosenthal 1990]
- 3.275 mM for L-ornithine (poorly differentiated gastroadenocarcinoma, pH 7.5); Rattus norvegicus [Matsuzawa 1982]
- 3.3 mM for L-ornithine (kidney, pH 7.5); Rattus norvegicus [Matsuzawa 1982]
- 3.6 mM for 2-oxoglutarate (pH 8, 37°C); Mus musculus [Lim 1998]
- 3.7 mM for L-ornithine (pH and temperature not specified in the publication, eye retina enzyme); Homo sapiens [Ginguay 2017]
- 3.9 mM for 2-oxoglutarate (pH 8.0, 25°C, recombinant wild-type enzyme, 60 nM enzyme); Homo sapiens [Montioli 2017]
- 3.9 mM for 2-oxoglutarate (recombinant wild-type enzyme, pH 8.0, 25°C); Homo sapiens [Montioli 2019]
- 3.95 mM for L-ornithine (pH 7.4, 37°C); Plasmodium falciparum [Gafan 2001]
- 3.95 mM for L-ornithine (pH and temperature not specified in the publication); Plasmodium falciparum [Ginguay 2017]
- 4 mM for 2-oxoglutarate (pH 8.0, 15°C, recombinant wild-ype enzyme, 0.001 mM enzyme); Homo sapiens [Montioli 2017]
- 4 mM for L-ornithine (pH and temperature not specified in the publication, liver isolated mitochondria); Rattus norvegicus [Ginguay 2017]
- 4.2 mM for D-ornithine (pH 8.0, 37°C, recombinant wild-type enzyme); Toxoplasma gondii [Astegno 2017]
- 4.3 mM for L-ornithine (pH and temperature not specified in the publication, enzyme from astrocytes); Mus musculus [Ginguay 2017]
- 4.4 mM for 2-oxoglutarate (pH 8.0, 15°C, recombinant mutant R217A, 0.001 mM enzyme); Homo sapiens [Montioli 2017]
- 4.6 mM for 2-oxoglutarate (pH 8.5, 37°C); Lysinibacillus sphaericus [Yasuda 1979]
- 4.7 mM for L-ornithine; Cucurbita pepo [Stranska 2008]
- 4.7 mM for L-ornithine (pH and temperature not specified in the publication, enzyme from cerebellar granule cells); Mus musculus [Ginguay 2017]
- 4.8 mM for L-ornithine (pH 7.8, 37°C); Mus musculus [Burcham 1988]
- 43.4 mM for 2-oxoglutarate; Ancylostoma ceylanicum [Sharma 1988]
- 496 mM for acetylornithine (pH 8.0, 37°C, recombinant mutant V79Y); Toxoplasma gondii [Astegno 2017]
- 5.089 mM for L-ornithine (in rat brain mitochondrial fraction, in presence of 0.05 mM pyridoxal 5'-phosphate); Rattus norvegicus [Ravi Kumar 2009]
- 5.1 mM for L-ornithine (pH 8.0, 25°C, recombinant mutant R217A, 60 nM enzyme); Homo sapiens [Montioli 2017]
- 5.6 mM for L-ornithine (pH and temperature not specified in the publication, eye enzyme); Bos taurus [Ginguay 2017]
- 5.78 mM for L-ornithine; Bos taurus [Park 1985]
- 5.79 mM for L-ornithine; Ancylostoma ceylanicum [Sharma 1988]
- 6.1 mM for 2-oxoglutarate (37°C); Bacillus sp. (in: Bacteria) [Jhee 1995]
- 6.2 mM for 2-oxoglutarate (pH 7.6, 37°C); Aspergillus nidulans [Stevens 1973]
- 6.2 mM for L-ornithine (pH 7.6, 37°C); Aspergillus nidulans [Stevens 1973]
- 6.3 mM for 2-oxoglutarate; Cucurbita pepo [Stranska 2008]
- 6.31 mM for L-ornithine; Gallus gallus [Kim 1985]

References:
[Strecker 1965] Strecker, H.J. Purification and properties of rat liver ornithine DELTA-transaminase (1965), J. Biol. Chem., 240, 1225-1230.
[Sharma 1988] Sharma, V.; Katiyar, J.C.; Ghatak, S.; Shukla, O.P. Ornithine aminotransferase of hookworm parasites (1988), Indian J. Parasitol., 12, 237-242.
[Park 1985] Park, K.S. Characterization of bovine liver ornithine aminotransferase (1985), Han'guk Saenghwa Hak Hoe Chi, 18, 351-360.
[Kim 1985] Kim, G.S.; Park, J.O.; Park, K.S. Studies on the ornithine aminotransferase from chicken liver (1985), Han'guk Saenghwa Hak Hoe Chi, 18, 109-115.
[Shiono 1981] Shiono, T.; Hayasaka, S.; Mizuno, K. Partial purification and certain properties of ornithine ketoacid aminotransferases in the ciliary body and iris and the retinal pigment epithelium of the bovine eye (1981), Exp. Eye Res., 32, 475-490.
[Goldberg 1980] Goldberg, M.; Flescher, E.; Gold, D.; Lengy, J. Ornithine-DELTA-transaminase from the liver fluke, Fasciola hepatica and the blood fluke, Schistosoma mansoni: a comparative study (1980), Comp. Biochem. Physiol. B, 65, 605-613.
[Goldberg 1979] Goldberg, M.; Flescher, E.; Lengy, J. Schistosoma mansoni: partial purification and properties of ornithine-delta-transaminase (1979), Exp. Parasitol., 47, 333-341.
[Lu 1975] Lu, T.S.; Mazelis, M. L-ornithine 2-oxoacid aminotransferase from squash (Curcubita pepo) cotyledons. Purification and properties (1975), Plant Physiol., 55, 502-506.
[Peraino 1972] Peraino, C. Functional properties of ornithine-ketoacid aminotransferase from rat liver (1972), Biochim. Biophys. Acta, 289, 117-127.
[Stevens 1973] Stevens, L.; Heaton, A. Induction, partial purification and properties of ornithine transaminase from Aspergillus nidulans (1973), Biochem. Soc. Trans., 1, 749-751.
[Yasuda 1979] Yasuda, M.; Misono, H.; Soda, K.; Yonaha, K.; Toyama, S. Purification and crystallization of L-ornithine:alpha-ketoglutarate delta-aminotransferase from Bacillus sphaericus (1979), FEBS Lett., 105, 209-212.
[Yasuda 1980b] Yasuda, M.; Toyama, S.; Rando, R.R.; Esaki, N.; Tanizawa, K.; Soda, K. Irreversible inactivation of L-ornithine: ALPHA-ketoglutarate DELTA-aminotransferase by gabaculine (1980), Agric. Biol. Chem., 44, 3005-3006.
[Hervieu 1993] Hervieu, F.; Le Dily, F.; Le Saos, J.; Billard, J.P.; Huault, C. Inhibition of plant ornithine aminotransferase by gabaculine and 4-amino-5-hexynoic acid (1993), Phytochemistry, 34, 1231-1234.
[Daune 1988] Daune, G.; Gerhart, F.; Seiler, N. 5-Fluoromethylornithine, an irreversible and specific inhibitor of L-ornithine:2-oxo-acid aminotransferase (1988), Biochem. J., 253, 481-488.
[Matsuzawa 1974] Matsuzawa, T. Characteristics of the inhibition of ornithine-delta-aminotransferase by branched-chain amino acids (1974), J. Biochem., 75, 601-609.
[Boernke 1981] Boernke, W.E.; Stevens, F.J.; Peraino, C. Effects of self-association of ornithine aminotransferase on its physicochemical characteristics (1981), Biochemistry, 20, 115-121.
[Matsuzawa 1982] Matsuzawa, T.; Sugimoto, N.; Sobue, M.; Ishiguro, I. Ornithine oxoacid aminotransferase found in AH 130 ascites hepatoma cells (1982), Biochim. Biophys. Acta, 714, 356-360.
[Rosenthal 1990] Rosenthal, G.A.; Dahlman, D.L. Interaction of L-canaline with ornithine aminotransferase of the tobacco hornworm, Manduca sexta (Sphingidae) (1990), J. Biol. Chem., 265, 868-873.
[Yasuda 1981] Yasuda, M.; Tanizawa, K.; Misono, H.; Toyama, S.; Soda, K. Properties of crystalline L-ornithine: alpha-ketoglutarate delta-aminotransferase from Bacillus sphaericus (1981), J. Bacteriol., 148, 43-50.
[Ohura 1982] Ohura, T.; Kominami, E.; Tada, K.; Katunuma, N. Crystallization and properties of human liver ornithine aminotransferase (1982), J. Biochem., 92, 1785-1792.
[Kalita 1976] Kalita, C.; Kerman, J.D.; Strecker, H.J. Preparation and properties of ornithine-oxo-acid aminotransferase of rat kidney. Comparison with the liver enzyme (1976), Biochim. Biophys. Acta, 429, 780-797.
[Burcham 1988] Burcham, J.M.; Giometti, C.S.; Tollaksen, S.L.; Peraino, C. Comparison of rat and mouse ornithine aminotransferase with respect to molecular properties and regulation of synthesis (1988), Arch. Biochem. Biophys., 262, 501-507.
[Kito 1978] Kito, K.; Sanada, Y.; Katunuma, N. Mode of inhibition of ornithine aminotransferase by L-canaline (1978), J. Biochem., 83, 201-206.
[Gafan 2001] Gafan, C.; Wilson, J.; Berger, L.C.; Berger, B.J. Characterization of the ornithine aminotransferase from Plasmodium falciparum (2001), Mol. Biochem. Parasitol., 118, 1-10.
[Jhee 1995] Jhee, K.H.; Yoshimura, T.; Esaki, N.; Yonaha, K.; Soda, K. Thermostable ornithine aminotransferase from Bacillus sp. YM-2: purification and characterization (1995), J. Biochem., 118, 101-108.
[Levillain 2000] Levillain, O.; Diaz, J.J.; Reymond, I.; Soulet, D. Ornithine metabolism along the female mouse nephron: localization of ornithine decarboxylase and ornithine aminotransferase (2000), Pflugers Arch., 440, 761-769.
[Lim 1998] Lim, S.N.; Rho, H.W.; Park, J.W.; Jhee, E.C.; Kim, J.S.; Kim, H.R. A variant of ornithine aminotransferase from mouse small intestine (1998), Exp. Mol. Med., 30, 131-135.
[Seiler 2000] Seiler, N. Ornithine aminotransferase, a potential target for the treatment of hyperammonemias (2000), Curr. Drug Targets, 1, 119-153.
[Shah 1997] Shah, S.A.; Shen, B.W.; Brunger, A.T. Human ornithine aminotransferase complexed with L-canaline and gabaculine: structural basis for substrate recognition (1997), Structure, 5, 1067-1075.
[Yang 1999] Yang, C.W.; Kao, C.H. Importance of ornithine-delta-aminotransferase to proline accumulation caused by water stress in detached rice leaves (1999), Plant Growth Regul., 27, 189-192.
[Levillain 2007] Levillain, O.; Ventura, G.; Dechaud, H.; Hobeika, M.; Meseguer, A.; Moinard, C.; Cynober, L. Sex-differential expression of ornithine aminotransferase in the mouse kidney (2007), Am. J. Physiol. Renal Physiol., 292, F1016-F1027.
[Markova 2005] Markova, M.; Peneff, C.; Hewlins, M.J.; Schirmer, T.; John, R.A. Determinants of substrate specificity in omega-aminotransferases (2005), J. Biol. Chem., 280, 36409-36416.
[Wang 2007] Wang, G.; Shang, L.; Burgett, A.W.; Harran, P.G.; Wang, X. Diazonamide toxins reveal an unexpected function for ornithine delta-amino transferase in mitotic cell division (2007), Proc. Natl. Acad. Sci. USA, 104, 2068-2073.
[Ventura 2009] Ventura, G.; De Bandt, J.P.; Segaud, F.; Perret, C.; Robic, D.; Levillain, O.; Le Plenier, S.; Godard, C.; Cynober, L.; Moinard, C. Overexpression of ornithine aminotransferase: consequences on amino acid homeostasis (2009), Br. J. Nutr., 101, 843-851.
[Sekhar 2007] Sekhar, P.N.; Amrutha, R.N.; Sangam, S.; Verma, D.P.; Kishor, P.B. Biochemical characterization, homology modeling and docking studies of ornithine delta-aminotransferase - an important enzyme in proline biosynthesis of plants (2007), J. Mol. Graph. Model., 26, 709-719.
[Dekaney 2008] Dekaney, C.M.; Wu, G.; Yin, Y.L.; Jaeger, L.A. Regulation of ornithine aminotransferase gene expression and activity by all-transretinoic acid in Caco-2 intestinal epithelial cells (2008), J. Nutr. Biochem., 19, 674-681.
[Canas 2008] Canas, R.A.; Villalobos, D.P.; Diaz-Moreno, S.M.; Canovas, F.M.; Canton, F.R. Molecular and functional analyses support a role of Ornithine-delta-aminotransferase in the provision of glutamate for glutamine biosynthesis during pine germination (2008), Plant Physiol., 148, 77-88.
[Ravikumar 2008] Ravikumar, H.; Devaraju, K.; Shetty, K. Effect of pH on spectral characteristics of P5C-ninhydrin derivative: Application in the assay of ornithine amino transferase activity from tissue lysate (2008), Indian J. Clin. Biochem., 23, 117-122.
[Ravi Kumar 2009] Ravi Kumar, H.; Ananda, S.; Devaraju, K.; Prakash, B.; Sampath Kumar, S.; Suresh Babu, S.; Ramachandraswamy, N.; Puttaraju, H. A sensitive assay for ornithine amino transferase in rat brain mitochondria by ninhydrin method (2009), Indian J. Clin. Biochem., 24, 275-279.
[Stranska 2008] Stranska, J.; Kopecny, D.; Tylichova, M.; Snegaroff, J.; Sebela, M. Ornithine delta-aminotransferase: An enzyme implicated in salt tolerance in higher plants (2008), Plant Signal. Behav., 3, 929-935.
[Stranska 2010] Stranska, J.; Tylichova, M.; Kopecny, D.; Snegaroff, J.; Sebela, M. Biochemical characterization of pea ornithine-delta-aminotransferase: substrate specificity and inhibition by di- and polyamines (2010), Biochimie, 92, 940-948.
[Jortzik 2010] Jortzik, E.; Fritz-Wolf, K.; Sturm, N.; Hipp, M.; Rahlfs, S.; Becker, K. Redox regulation of Plasmodium falciparum ornithine delta-aminotransferase (2010), J. Mol. Biol., 402, 445-459.
[Juncosa 2013] Juncosa, J.I.; Lee, H.; Silverman, R.B. Two continuous coupled assays for ornithine-delta-aminotransferase (2013), Anal. Biochem., 440, 145-149.
[Hao 2016] Hao, N.; Mu, J.; Hu, N.; Xu, S.; Shen, P.; Yan, M.; Li, Y.; Xu, L. Implication of ornithine acetyltransferase activity on L-ornithine production in Corynebacterium glutamicum (2016), Biotechnol. Appl. Biochem., 63, 15-21 .
[Astegno 2017] Astegno, A.; Maresi, E.; Bertoldi, M.; La Verde, V.; Paiardini, A.; Dominici, P. Unique substrate specificity of ornithine aminotransferase from Toxoplasma gondii (2017), Biochem. J., 474, 939-955 .
[Ginguay 2017] Ginguay, A.; Cynober, L.; Curis, E.; Nicolis, I. Ornithine aminotransferase, an important glutamate-metabolizing enzyme at the crossroads of multiple metabolic pathways (2017), Biology, 6, 18 .
[Anwar 2020] Anwar, A.; She, M.; Wang, K.; Ye, X. Cloning and molecular characterization of Triticum aestivum ornithine amino transferase (TaOAT) encoding genes (2020), BMC Plant Biol., 20, 187 .
[Montioli 2019] Montioli, R.; Paiardini, A.; Giardina, G.; Zanzoni, S.; Cutruzzola, F.; Cellini, B.; Borri Voltattorni, C. R180T variant of delta-ornithine aminotransferase associated with gyrate atrophy biochemical, computational, X-ray and NMR studies provide insight into its catalytic features (2019), FEBS J., 286, 2787-2798 .
[Zhu 2020] Zhu, W.; Doubleday, P.F.; Catlin, D.S.; Weerawarna, P.M.; Butrin, A.; Shen, S.; Wawrzak, Z.; Kelleher, N.L.; Liu, D.; Silverman, R.B. A remarkable difference that one fluorine atom confers on the mechanisms of inactivation of human ornithine aminotransferase by two cyclohexene analogues of gamma-aminobutyric Acid (2020), J. Am. Chem. Soc., 142, 4892-4903 .
[Liu 2019] Liu, Y.; Wu, L.; Li, K.; Liu, F.; Wang, L.; Zhang, D.; Zhou, J.; Ma, X.; Wang, S.; Yang, S. Ornithine aminotransferase promoted the proliferation and metastasis of non-small cell lung cancer via upregulation of miR-21 (2019), J. Cell. Physiol., 234, 12828-12838 .
[Montioli 2017] Montioli, R.; Zamparelli, C.; Borri Voltattorni, C.; Cellini, B. Oligomeric state and thermal stability of apo- and holo-human ornithine delta-aminotransferase (2017), Protein J., 36, 174-185 .